Candidate Homo sapiens genes, from OCR of the figure and alias matching: BMP2, SMAD5, SMAD1, SMAD4, RUNX2

Caption: Mechanism of JWYHD activation of BMP signaling pathway and promotion of BMSC osteogenic differentiation. JWYHD activates BMP2 to bind to its receptor, leading to phosphorylation of SMAD1/5/8, while P-SMAD1/5/8 binds to SMAD4 and is transported to the nucleus to jointly regulate the transcription of downstream target genes RUNX2 and OCN.
Paper: Jiawei Yanghe Decoction Regulates Bone-Lipid Balance through the BMP-SMAD Signaling Pathway to Promote Osteogenic Differentiation of Bone Mesenchymal Stem Cells. Yunfeng Luo, et al. Evid Based Complement Alternat Med. 2022;2022:2885419. PMC9236768, F7
Pathway figure: Jiawei Yanghe Decoction Regulates Bone-Lipid Balance through the BMP-SMAD Signaling Pathway to Promote Osteogenic Differentiation of Bone Mesenchymal Stem Cells
